MNXR134606: reaction in the MetaNetX namespace

Reaction: 13(1)-Hydroxy-Mg-protoporphyrin IX 13-monomethyl ester (MNXM90591) = 13(1)-Oxo-Mg-protoporphyrin IX 13-monomethyl ester (MNXM90592)
Not balanced or not checked.
Compounds:
- 13(1)-Hydroxy-Mg-protoporphyrin IX 13-monomethyl ester (MNXM90591; seedM:cpd08629), C35H33MgN4O5, charge -1, SMILES C=CC1=C(C)C2=N/C1=C\C1=C(C)C(C(O)CC(=O)OC)=C3/C=C4\N=C(/C=C5/C(C)=C(C=C)/C(=C/2)N5[Mg]N13)C(C)=C4CCC(=O)[O-]
- 13(1)-Oxo-Mg-protoporphyrin IX 13-monomethyl ester (MNXM90592; seedM:cpd08630), C35H30MgN4O5, charge -2, SMILES C=CC1=C(C)C2=N/C1=C\C1=C(C)C(C([O-])=CC(=O)OC)=C3/C=C4\N=C(/C=C5/C(C)=C(C=C)/C(=C/2)N5[Mg]N13)C(C)=C4CCC(=O)[O-]

The same reaction in each source database:
- ModelSEED rxn04156: 13(1)-Hydroxy-Mg-protoporphyrin IX 13-monomethyl ester = 3 H+ + 13(1)-Oxo-Mg-protoporphyrin IX 13-monomethyl ester
